Proposed ascorbic acid biosynthesis pathway of A
Understanding Snail Mucus Biosynthesis and Shell Biomineralisation through Genomic Data Mining of the Reconstructed Carbohydrate and Glycan Metabolic Pathways of the Giant African Snail (Achatina fulica). Pornpavee Nualnisachol, et al. Biology (Basel). 2023 Jun;12(6). PMC10295696, F5

Proposed ascorbic acid biosynthesis pathway of A. fulica extracted from the reconstructed carbohydrate pathways. This pathway includes intermediate and abbreviated enzyme names, arrows for the reaction direction, and relevant biochemical pathways in different coloured boxes

Possible Homo sapiens genes, matched automatically to the figure's text: VCAN, MIOX, UGDH, SLC35A2, UGT1A, UGT1A1, UGT1A2P, UGT1A3, UGT1A4, UGT1A5, UGT1A6, UGT1A7, UGT1A8, UGT1A9, UGT1A10, UGT1A11P, UGT1A12P, UGT1A13P, UGT2A1, UGT2A2, UGT2A3, UGT2B4, UGT2B7, UGT2B10, UGT2B11, UGT2B15, UGT2B17, UGT2B24P, UGT2B25P, UGT2B26P, UGT2B27P, UGT2B28, UGT2B29P, UGT3A1, UGT3A2, UGT8, AVP, ADH1A, ADH1B, ADH1C, ADH4, ADH5, ADH6, ADH7, ADHFE1, RGN, GULOP
